pteridine oxidase
EC 1.17.3.1
Class: Oxidoreductases > Acting on CH or CH2 groups > With oxygen as acceptor
Systematic name: 2-amino-4-hydroxypteridine:oxygen oxidoreductase (7-hydroxylating)

[Reaction]
2-amino-4-hydroxypteridine + O2 = 2-amino-4,7-dihydroxypteridine + (?)

[Reactions in KEGG]
Pterin + Oxygen <=> Isoxanthopterin (R02816)

[Substrates]
2-amino-4-hydroxypteridine; O2

[Products]
2-amino-4,7-dihydroxypteridine

[Comment]
Different from EC 1.17.3.2 xanthine oxidase; does not act on hypoxanthine.

[History]
EC 1.17.3.1 created 1983

[References]
Yong and Y.-N. Detection of a pteridine oxidase in plants. Plant Sci Lett 18:169-175 (1980)
